Organism: Variovorax paradoxus (strain S110)

Member: Anhydro-N-acetylmuramic acid kinase, gene anmK (Vapar_4674), UniProt C5CM20, EC 2.7.1.170
  1,6-anhydro-N-acetyl-beta-muramate + ATP + H2O = N-acetyl-D-muramate 6-phosphate + ADP + H(+) [RHEA:24952]
  Evidence for the pathway: by sequence model

Pathway: 1,6-anhydro-N-acetylmuramate degradation (amino-sugar metabolism) in Variovorax paradoxus (strain S110).
